A compound

[Properties]
* Formula: C45H79N2O23R

[Pathways]
* Glycosphingolipid biosynthesis - globo and isoglobo series (map00603)
* Metabolic pathways (map01100)

The compound described above: iGb4Cer
KEGG compound C13925
Also called: GalNAc-beta1->3Gal-alpha1->3Gal-beta1->4Glc-beta1->1'Cer

[Comment]
* Same as: G00392

[Cross-references]
* PubChem: 854169
